PTK2 (Homo sapiens): relations recorded in Comparative Toxicogenomics Database (part 2 of 3)
This database curates links between chemicals and genes. Its gene-to-gene pairs are inferred by rule, often only because both genes are linked to the same chemical, so the cited papers may not show a direct effect.

PTK2 has its state changed by PNP [PMID 9766529, 12928150, 17520061, 18226606, 18316066, 19248796 and 4 more]; PNPLA6 [PMID 20603202, 23776099]; POMC [PMID 19489000, 21332028, 21933904, 23482746]; PON1 [PMID 12140745, 12615663, 14660655, 16229851, 16331452, 17640567 and 4 more]; PON2 [PMID 10640419, 11054866, 16141008, 16185677, 17065336, 17309078 and 13 more]; PON3 [PMID 12140745, 14660655, 17640567, 18594523, 20079818, 21300145]; POR [PMID 11181820, 11329530, 12177198, 12472888, 12642403, 14505808 and 53 more]; PPARA [PMID 16917840, 17065336, 17309078, 18973755, 19767878, 19892008 and 10 more]; PPARG [PMID 9388267, 9706149, 9755104, 10811113, 10828028, 11369141 and 58 more]; PPCDC [PMID 12107073, 15966574, 22523284, 23377617, 23720494, 27488460 and 1 more]; PRDX1 [PMID 11181820, 11329530, 12177198, 12472888, 12642403, 14505808 and 55 more]; PRDX2 [PMID 20347000]; PRDX6 [PMID 16124896, 17888894, 19464277, 21166495, 22440610, 22710416 and 2 more]; PRKAA1 [PMID 9388267, 9706149, 9755104, 10811113, 10828028, 12606818 and 16 more]; PRKAA2 [PMID 16124896, 16946128, 17680010, 17888894, 19464277, 19573573 and 10 more]; PRKCD [PMID 11181820, 11329530, 12177198, 12472888, 12642403, 14505808 and 49 more]; PRKCE [PMID 10640419, 11054866, 16793902, 29803841]; PRKD1 [PMID 10640419, 11054866, 15471852, 29803841]; PRKDC [PMID 18508926]; PRKN [PMID 15198987, 16124896, 17888894, 19464277, 22440610, 22710416 and 4 more]; PRL [PMID 2943108, 9388267, 9706149, 9755104, 9860891, 10811113 and 65 more]; PRNP [PMID 11181820, 11329530, 12177198, 12472888, 12642403, 14505808 and 56 more]; PRODH [PMID 16124896, 16303758, 17888894, 19464277, 22440610, 22710416 and 2 more]; PSEN1 [PMID 12107073, 15966574, 16946128, 17680010, 19573573, 21239495 and 9 more]; PSEN2 [PMID 12556443].
PTK2 has its state changed by PTEN [PMID 8681945, 9593664, 9811831, 10555148, 10995436, 12808147 and 3 more]; PTGDR2 [PMID 10640419, 11054866, 16256979, 29803841]; PTGDS [PMID 11369141, 12431242, 14519626, 15688020, 16168621, 16196285 and 20 more]; PTGER2 [PMID 12826277]; PTGER4 [PMID 12826277]; PTGES [PMID 12837940, 16396944, 17369862, 19428335, 20042640]; PTGES2 [PMID 12837940, 16396944]; PTGES3 [PMID 16124896, 17888894, 19464277, 22440610, 22710416, 23660334 and 2 more]; PTGIR [PMID 10640419, 11054866, 29803841]; PTGS1 [PMID 10231640, 10718109, 11369141, 12431242, 12837940, 14508638 and 28 more]; PTGS2 [PMID 7575673, 8621535, 8662662, 9266823, 9388267, 9705326 and 70 more]; PTH [PMID 10640419, 11054866, 15891005, 16094769, 21933904, 29803841]; PTHLH [PMID 10600786, 12826277]; PTMA [PMID 12140745, 14660655, 16124896, 17640567, 17888894, 18594523 and 7 more]; PTPN4 [PMID 35085590]; PTPRD [PMID 16946128, 17680010, 19573573, 22273695, 24139157, 26989813 and 2 more]; RAC1 [PMID 10973919, 12719791, 16124896, 16150460, 17888894, 17950325 and 5 more]; RAD50 [PMID 17879260, 21520325, 21933904, 23482746]; RARA [PMID 25003661]; RBP1 [PMID 16150442, 16531423, 17618090, 17942326]; RBP4 [PMID 17065336, 17309078, 18973755, 19767878, 19892008, 20224876 and 9 more]; RDH10 [PMID 11369141, 12431242, 14519626, 15688020, 16168621, 16196285 and 20 more]; RDH12 [PMID 16269441, 16531423, 17618090, 17942326]; RELA [PMID 21737676, 26389520]; RETN [PMID 14671216, 17065336, 17309078, 18973755, 19767878, 19892008 and 9 more].
PTK2 has its state changed by RFK [PMID 12140745, 14660655, 17640567, 18594523, 21300145, 21308351]; RHOA [PMID 9182576, 10208419, 12087088, 15657578, 16153436, 16470222 and 1 more]; RNASEL [PMID 17065336, 17309078, 18973755, 19767878, 19892008, 20224876 and 9 more]; RNF34 [PMID 16080519, 16407826]; RNF7 [PMID 16124896, 17240529, 17888894, 19464277, 22440610, 22710416 and 2 more]; RPE65 [PMID 16026160, 16150724, 16531423, 16828753, 17618090, 17868371 and 2 more]; RYR1 [PMID 10640419, 11054866, 16372898, 18719443, 19191329, 29803841]; S100A11 [PMID 25940438]; S100A7 [PMID 16124896, 17888894, 18194266, 19464277, 22440610, 22710416 and 2 more]; S100B [PMID 16124896, 16376947, 17103373, 17888894, 19464277, 22440610 and 3 more]; SCO1 [PMID 16672322, 21563821, 25542178, 25562835]; SCO2 [PMID 16672322, 21563821, 23345593, 25542178, 25562835]; SCT [PMID 1220513, 10640419, 11054866, 29803841]; SDR16C5 [PMID 11369141, 12431242, 14519626, 15688020, 16168621, 16196285 and 21 more]; SELENBP1 [PMID 16672322, 23720494, 25542178, 25562835]; SELENOK [PMID 16124896, 16962588, 17888894, 19464277, 22440610, 22710416 and 2 more]; SELENOP [PMID 16823075, 21967774]; SEMA3A [PMID 30236763]; SET [PMID 22245669]; SFRP5 [PMID 16124896, 17888894, 19464277, 22440610, 22710416, 23660334 and 2 more]; SGK2 [PMID 17065336, 17309078, 18973755, 19767878, 19892008, 20224876 and 9 more]; SIRT1 [PMID 12837940, 16396944, 20844277, 23257246]; SIRT3 [PMID 16124896, 17888894, 19464277, 22440610, 22710416, 23660334 and 2 more]; SIRT6 [PMID 11181820, 11329530, 12177198, 12472888, 12642403, 14505808 and 49 more]; SLC10A1 [PMID 12873810, 15767249, 16322111, 19837105, 20020783, 23300732 and 2 more].
PTK2 has its state changed by SLC11A2 [PMID 11933051, 12107073, 12388109, 15254339, 15966574, 16478757 and 36 more]; SLC13A2 [PMID 12826022, 16624386]; SLC13A5 [PMID 16624386, 16917840, 30054523, 32634519]; SLC14A1 [PMID 10697531, 21256917]; SLC14A2 [PMID 10697531, 21256917]; SLC16A1 [PMID 15173093, 15177505, 15213223, 15781658, 19023563, 19116882 and 1 more]; SLC18A2 [PMID 17136323, 18194434, 18533268, 19410601, 22987761, 23377617 and 1 more]; SLC19A1 [PMID 16750224, 16900951, 17325736, 23219837, 25841994, 31447676]; SLC19A3 [PMID 11181820, 12111836, 12523938, 15033169, 15531508, 15948157 and 36 more]; SLC22A1 [PMID 9260930, 11181820, 11388889, 12110607, 12111836, 12523938 and 95 more]; SLC22A11 [PMID 19643159, 20639259, 20696222, 29601859]; SLC22A12 [PMID 20639259, 29601859]; SLC22A2 [PMID 9260930, 11181820, 12110607, 12111836, 12523938, 15033169 and 54 more]; SLC22A23 [PMID 11181820, 12111836, 12523938, 15033169, 15948157, 16310184 and 34 more]; SLC22A3 [PMID 9830022, 10728402, 10966924, 11181820, 12110607, 12111836 and 54 more]; SLC22A4 [PMID 10697531, 10766178, 11502879, 11779855, 12379319, 12628736 and 105 more]; SLC22A5 [PMID 10697531, 10766178, 11502879, 11779855, 12379319, 12628736 and 114 more]; SLC22A6 [PMID 10192188, 11005569, 11043455, 11403899, 11697818, 12388633 and 42 more]; SLC22A7 [PMID 16006492, 17273750, 20127008]; SLC22A8 [PMID 10224140, 11403899, 12791511, 12934351, 15251863, 15319347 and 18 more]; SLC22A9 [PMID 10192188, 11005569, 11043455, 12388633, 12485869, 15812552 and 8 more]; SLC23A1 [PMID 12750841, 16124896, 16407847, 17618090, 17879260, 20519558 and 6 more]; SLC23A2 [PMID 12750841, 16124896, 16407847, 17618090, 17879260, 22245848 and 5 more]; SLC29A1 [PMID 9396714, 11179696, 11570579, 12479703, 12760867, 15476743 and 17 more]; SLC29A2 [PMID 9396714, 11570579, 16469385, 17303086, 20063052].
PTK2 has its state changed by SLC29A4 [PMID 10728402, 10766178, 11181820, 11502879, 11779855, 12111836 and 144 more]; SLC2A1 [PMID 2173694, 9734658, 10428472, 10673743, 10721769, 11027660 and 118 more]; SLC2A2 [PMID 16951922, 23396969]; SLC30A1 [PMID 12107073, 15966574, 18615482, 22523284, 23377617, 27488460 and 1 more]; SLC30A10 [PMID 11933051, 21985864, 22427945, 22841634, 22926781, 24576911 and 5 more]; SLC30A2 [PMID 12107073, 15966574, 17065149, 17126599, 17349999, 19494234 and 5 more]; SLC30A3 [PMID 12107073, 15966574, 17349999, 22523284, 23377617, 27488460 and 1 more]; SLC30A5 [PMID 12107073, 15966574, 17234632, 22523284, 23377617, 27488460 and 1 more]; SLC30A8 [PMID 12107073, 15966574, 16984975, 22523284, 23377617, 27488460 and 1 more]; SLC31A1 [PMID 10663630, 12565868, 12709826, 14512787, 14727531, 15634647 and 83 more]; SLC31A2 [PMID 16672322, 24522273, 25542178, 25562835]; SLC39A1 [PMID 11301334, 12107073, 12888280, 14525987, 15322118, 15966574 and 6 more]; SLC39A14 [PMID 11933051, 15254339, 16478757, 16635015, 16728380, 16780805 and 23 more]; SLC39A2 [PMID 12140745, 14660655, 17640567, 18385089, 18594523, 21300145]; SLC39A4 [PMID 12107073, 12801924, 14709598, 15322118, 15966574, 17126599 and 5 more]; SLC39A6 [PMID 12107073, 12839489, 15966574, 17126599, 18272141, 22523284 and 3 more]; SLC39A8 [PMID 12107073, 15254339, 15966574, 16264267, 16339863, 16478757 and 53 more]; SLC3A1 [PMID 18845132, 21215776]; SLC3A2 [PMID 16823075, 28786956]; SLC40A1 [PMID 11933051, 21985864, 22178646, 22427945, 22841634, 25027559 and 2 more]; SLC45A4 [PMID 11181820, 11329530, 12177198, 12472888, 12642403, 14505808 and 49 more]; SLC47A1 [PMID 11181820, 12111836, 12523938, 15033169, 15254339, 15531508 and 61 more]; SLC47A2 [PMID 11181820, 12111836, 12523938, 15033169, 15254339, 15531508 and 57 more]; SLC4A7 [PMID 17687451, 28903495, 30738203]; SLC51A [PMID 12873810, 15767249, 16322111, 19837105, 20020783, 23300732 and 2 more].
PTK2 has its state changed by SLC51B [PMID 12873810, 15767249, 16322111, 19837105, 20020783, 23300732 and 2 more]; SLC5A1 [PMID 17065336, 17309078, 18973755, 19767878, 19892008, 20224876 and 9 more]; SLC5A5 [PMID 17173243, 17332617, 17408651, 17967635, 27979590]; SLC6A2 [PMID 11181820, 12111836, 12523938, 12826277, 15033169, 15948157 and 37 more]; SLC6A3 [PMID 11027249, 11181820, 11719704, 12050851, 12111836, 12391261 and 58 more]; SLC6A4 [PMID 12826277, 17203304, 17234900, 24650663]; SLC7A11 [PMID 11488593, 12140745, 14660655, 16322078, 16337876, 17263905 and 11 more]; SLC7A7 [PMID 9388267, 9706149, 9755104, 10811113, 10828028, 11544277 and 5 more]; SLC8A1 [PMID 10329968, 20577783, 21376802, 23776134]; SLC9A1 [PMID 10766178, 11502879, 11779855, 12379319, 12628736, 12714334 and 96 more]; SLCO1A2 [PMID 10697531, 12826665, 14750173, 15538571, 15583868, 16118406 and 46 more]; SLCO1B1 [PMID 9766529, 10697531, 12140745, 12826665, 14660655, 14750173 and 95 more]; SLCO1B3 [PMID 10697531, 12826665, 14750173, 15538571, 15583868, 15705602 and 78 more]; SLCO2A1 [PMID 12826665, 14750173, 15538571, 15583868, 16118406, 16158945 and 42 more]; SLCO2B1 [PMID 12747577, 12826665, 14750173, 15538571, 15583868, 15705602 and 58 more]; SLCO5A1 [PMID 12826665, 14750173, 15538571, 15583868, 16118406, 16158945 and 42 more]; SMAD2 [PMID 17879260, 21933904, 23482746]; SMAD3 [PMID 17879260, 21933904, 23482746]; SMG1 [PMID 21418860]; SMIM1 [PMID 16672322, 23720494, 25542178, 25562835]; SMN1 [PMID 15862279]; SMOX [PMID 11504702, 11803030, 15843039, 16267686, 16337876, 17196791 and 6 more]; SNCA [PMID 11181820, 11329530, 12111836, 12140745, 12177198, 12472888 and 110 more]; SOD1 [PMID 8824885, 9388267, 9441900, 9706149, 9755104, 10811113 and 69 more]; SOD2 [PMID 9388267, 9706149, 9755104, 10464329, 10811113, 10828028 and 115 more].
PTK2 has its state changed by SORD [PMID 32367058, 32730863]; SP1 [PMID 16264267, 16339863, 16478757, 16597613, 16728380, 16809017 and 27 more]; SPHK1 [PMID 10640419, 11054866, 29803841]; SRC [PMID 7529876, 7597091, 8051157, 8824286, 9388267, 9706149 and 352 more]; SREBF2 [PMID 16946405, 28057006, 33677747, 35385781]; SST [PMID 12826277, 22056254]; SSTR2 [PMID 12826277, 22056254]; STAR [PMID 12368294, 15863358, 17873880]; STAT1; STAT3 [PMID 24997323, 28958159]; STC1 [PMID 16124896, 17888894, 19464277, 22440610, 22710416, 23660334 and 2 more]; STIM1 [PMID 10640419, 11054866, 18439569, 24953315, 28903495, 29803841 and 1 more]; STK11 [PMID 24045185]; STK17A [PMID 16124896, 17888894, 19464277, 21489989, 22440610, 22710416 and 2 more]; STK4 [PMID 16778179]; STRA6 [PMID 16531423, 17618090, 17942326, 18316031]; STS [PMID 16054388, 22700542]; SULT1E1 [PMID 9860891, 11335189, 11583108, 11875334, 12387416, 12402979 and 50 more]; TAAR1 [PMID 12826277]; TAB2 [PMID 16946128, 17680010, 19573573, 22273695, 24139157, 26989813 and 1 more]; TBC1D1 [PMID 17194744, 18931681, 22700542, 32730863, 34979142]; TF [PMID 8782865, 11933051, 16988841, 21194614, 21985864, 22427945 and 5 more]; TFRC [PMID 12523938]; TGFA [PMID 9263032, 10640419, 10806474, 11054866, 11527950, 15090535 and 6 more]; TGFB1 [PMID 9860891, 10640419, 11054866, 11260395, 11335189, 11583108 and 80 more].
PTK2 has its state changed by TH [PMID 10661506, 17136323, 18194434, 19410601, 19815691, 21310168 and 2 more]; THBS1 [PMID 16962673]; THPO [PMID 16124896, 17888894, 19464277, 20523355, 22440610, 22710416 and 2 more]; TLR4 [PMID 17879260, 31226360]; TMSB4X [PMID 16364925]; TNF [PMID 1515551, 1993070, 7532385, 7534305, 7956951, 9176145 and 254 more]; TNFRSF10A [PMID 17437844]; TNFRSF10B [PMID 18089714]; TNFSF10 [PMID 10568827, 10779637, 10891390, 11750847, 12414664, 12780785 and 45 more]; TP53 [PMID 12140745, 12821135, 12967322, 14660655, 15059885, 15578696 and 22 more]; TP73 [PMID 21801448]; TPH1 [PMID 17203304, 18405062, 24650663]; TRAP1 [PMID 16124896, 16927372, 17136323, 17888894, 18194434, 19410601 and 8 more]; TRPA1 [PMID 10640419, 11054866, 17314320, 17684094, 19507004, 29803841]; TRPC1 [PMID 10640419, 11054866, 24953315, 28903495, 29803841, 30738203]; TRPC6 [PMID 1883394, 8125934, 9846481, 10583594, 10640419, 10677043 and 17 more]; TRPM2 [PMID 10640419, 11054866, 22036725, 27957685, 29803841]; TRPM7 [PMID 10640419, 11054866, 12107073, 15254339, 15966574, 16478757 and 25 more]; TRPV1 [PMID 10640419, 11054866, 11606325, 16597917, 16946128, 17332266 and 10 more]; TRPV2 [PMID 10640419, 11054866, 29803841]; TRPV4 [PMID 10640419, 11054866, 18355916, 29803841]; TRPV5 [PMID 10640419, 11054866, 12107073, 15254339, 15966574, 16478757 and 24 more]; TRPV6 [PMID 1883394, 8125934, 9846481, 10583594, 10640419, 10677043 and 51 more]; TSHB [PMID 12826277, 16030158, 17173243, 21072367, 21123444]; TSHR [PMID 12826277, 21123444].
PTK2 has its state changed by TTPA [PMID 10896705, 15300460, 15566391, 16054126, 19566498]; TXN [PMID 16124896, 17654042, 17888894, 19464277, 20812253, 22440610 and 3 more]; TXNRD1 [PMID 16124896, 17888894, 19464277, 22440610, 22710416, 23660334 and 2 more]; TYMP [PMID 12565868, 14727531]; TYR [PMID 12140745, 14660655, 16124896, 17640567, 17888894, 18594523 and 7 more]; UBE2E2 [PMID 16946128, 17680010, 19573573, 22273695, 24139157, 26989813 and 2 more]; UBE2I [PMID 33677747, 35385781]; UCP2 [PMID 12858170, 16124896, 17888894, 19464277, 22440610, 22710416 and 2 more]; UROD [PMID 16124896, 17888894, 19464277, 21270338, 22440610, 22710416 and 2 more]; USP39 [PMID 16124896, 17888894, 19464277, 22440610, 22710416, 23660334 and 2 more]; VDAC1 [PMID 16124896, 17888894, 19464277, 22440610, 22710416, 23660334 and 2 more]; VDAC2 [PMID 16124896, 17888894, 19464277, 22440610, 22710416, 23660334 and 2 more]; VDR [PMID 16051694, 16823075, 17136323, 18194434, 19410601, 19515364 and 14 more]; VEGFA [PMID 7529876, 9182576, 10640419, 11054866, 11181820, 11329530 and 73 more]; VIP [PMID 7733904, 12826277, 19926922, 21933904, 23482746]; VIPR2 [PMID 7733904, 12826277]; VPS26A [PMID 16946128, 17680010, 19573573, 22273695, 24139157, 26989813 and 2 more]; WNT5A [PMID 1313429, 1708307, 3919143, 7683662, 7750573, 8125934 and 36 more]; XBP1 [PMID 16124896, 17888894, 19464277, 21138464, 22440610, 22710416 and 2 more]; XDH [PMID 9388267, 9706149, 9755104, 10811113, 10828028, 12606818 and 15 more]; XIAP [PMID 30590774]; XPC [PMID 16946128, 17680010, 19573573, 22273695, 24139157, 26655675 and 2 more]; YWHAZ [PMID 17065336, 17309078, 18973755, 19767878, 19892008, 20224876 and 9 more]; ZBTB7A [PMID 25875864].
PTK2 is affected by (+)-(S)-ar-turmerone [PMID 19250610]; (+)-alpha-viniferin [PMID 16158945]; (+)-catechin [PMID 16038899, 16413414, 20206613, 20347921]; (+)-epicatechin-3-O-gallate [PMID 21945981]; (+)-pilocarpine [PMID 10537051, 19631748, 19927300, 21062633]; (-)-anisomycin [PMID 17341418]; (-)-citrinin [PMID 18767140, 19361540, 21622943, 22564900, 29673704]; (-)-cotinine [PMID 22687995]; (-)-demecolcine [PMID 12530016]; (-)-epigallocatechin 3-gallate [PMID 15657356, 15705601, 15764647, 20950636, 22079256, 22348037 and 1 more]; (-)-gambogic acid [PMID 24291039]; (-)-matairesinol [PMID 19935713]; (-)-noscapine [PMID 22848370]; (24S)-24-hydroxycholesterol [PMID 17873880]; (6aR,11aS,11bR)-10-acetyl-11-hydroxy-7,7-dimethyl-2,6,6a,7,11a,11b-hexahydro-9H-pyrrolo[1',2':2,3]isoindolo[4,5,6-cd]indol-9-one [PMID 12530016]; (E,E)-germacrone [PMID 29655913]; (R)-adrenaline [PMID 10728402, 19135123]; (R)-noradrenaline [PMID 17136323]; (R,R,R)-alpha-tocopherol [PMID 12450566, 14722101, 15095415, 17618090, 17874176, 23042730 and 1 more]; (S)-colchicine [PMID 12576187, 12941380, 15005753, 16478524, 20300959, 22342440 and 1 more]; (S)-naringenin [PMID 16118406, 17716812, 19124070, 22692793, 31254498]; (Z)-3-(4-iodophenyl)-2-mercaptoacrylic acid [PMID 21368866]; (Z)-ligustilide [PMID 30243965]; (aminomethyl)phosphonic acid [PMID 23983455]; 1,1,1-Trichloro-2-(o-chlorophenyl)-2-(p-chlorophenyl)ethane [PMID 9860891, 15064155, 26812056].
PTK2 is affected by 1,1,1-trichloro-2,2-bis(4-hydroxyphenyl)ethane [PMID 24994688]; 1,2,5,6,9,10-hexabromocyclododecane [PMID 19356805, 22485137, 24780359, 28849447, 29177809, 32466334]; 1,4-benzoquinone [PMID 17051661, 20499891, 22960397, 32478940]; 1,4-naphthoquinone [PMID 16699520]; 1,4-phenylenediamine [PMID 26784575, 31276767]; 1-[4-(1,3-benzodioxol-5-ylmethyl)-1-piperazinyl]-2-(4-chlorophenoxy)ethanone [PMID 22700542]; 1-chloro-2,4-dinitrobenzene [PMID 31276767]; 10-Hydroxycamptothecin [PMID 12934351]; 12-methyltetradecanoic acid [PMID 12712407]; 15-deoxy-delta(12,14)-prostaglandin J2 [PMID 11785780]; 17alpha-ethynylestradiol [PMID 12387416]; 17beta-estradiol [PMID 9860891, 11335189, 11583108, 11875334, 12387416, 12402979 and 52 more]; 17beta-hydroxy-5alpha-androstan-3-one [PMID 12554777, 15171712, 16892055]; 2'-deoxycytidine [PMID 9297556, 9403342]; 2'-deoxyguanosine [PMID 9297556, 9403342]; 2,2',4,4'-Tetrabromodiphenyl ether [PMID 27589474]; 2,2,2-tetramine [PMID 11369509, 12963085, 14513838, 22362149]; 2,3,7,8-tetrachlorodibenzodioxine [PMID 20299546]; 2,3-bis(4-hydroxyphenyl)propionitrile [PMID 17935960, 23857583, 25106122, 28717100, 30017638]; 2,4,5-trichlorophenol [PMID 19766705]; 2,4-diaminobutyric acid [PMID 28634653]; 2,4-dibromophenyl 2,4,6-tribromophenyl ether [PMID 19672399]; 2,6-di-tert-butyl-4-methylphenol [PMID 14981915]; 2-(2-amino-3-methoxyphenyl)chromen-4-one [PMID 10733514, 14975756, 15964118, 16843435, 18775851, 19361540 and 7 more]; 2-amino-2-deoxy-D-galactopyranose [PMID 26176423].
PTK2 is affected by 2-deoxy-D-glucose [PMID 20138251]; 2-hydroxyethyl methacrylate [PMID 33248029]; 2-methoxyethanol [PMID 12502240]; 2-tert-butylhydroquinone [PMID 25341683, 26878773]; 2-trans,6-trans,10-trans-geranylgeranyl diphosphate [PMID 15200425, 16470222, 18766339]; 20-hydroxyecdysone [PMID 29126784]; 22-Hydroxycholesterol [PMID 17873880]; 25-hydroxycholesterol [PMID 17873880, 25845326]; 27-Hydroxycholesterol [PMID 17873880]; 28-deoxonimbolide [PMID 21381696]; 3',4',7-trihydroxyisoflavone [PMID 22914566]; 3',5'-cyclic AMP [PMID 12826277]; 3,3',4,4',5-pentachlorobiphenyl [PMID 19022367]; 3,3',5,5'-tetrabromobisphenol A [PMID 22485137, 22547355, 24132472, 27592553]; 3,3'-Dichlorobenzidine [PMID 24604609]; 3,4-methylenedioxymethamphetamine [PMID 24101030]; 3,6-diamino-10-methylacridinium chloride [PMID 30818834]; 3-(4,5-dimethylthiazol-2-yl)-2,5-diphenyltetrazolium bromide [PMID 22401948]; 3-chloropropane-1,2-diol [PMID 28070108, 35149085]; 3-hydroxybutyric acid [PMID 16917840]; 3-methyladenine [PMID 17341480, 18818525, 19139269, 20929985, 23380477, 23799852 and 4 more]; 3-methylcholanthrene [PMID 16359657]; 3-phenoxybenzoic acid [PMID 29945211]; 4'-epidoxorubicin [PMID 15996160, 22914566, 23867903]; 4,4'-diisothiocyano-trans-stilbene-2,2'-disulfonic acid [PMID 14766669, 18590702].
PTK2 is affected by 4,4'-sulfonyldiphenol [PMID 23714657, 30582956, 31601247]; 4,7-diphenyl-1,10-phenanthroline 4',4''-disulfonic acid [PMID 20096349]; 4-(N-nitrosomethylamino)-1-(3-pyridyl)butan-1-one [PMID 30259641]; 4-amino-1,8-naphthalimide [PMID 15456408, 18695944]; 4-hydroperoxycyclophosphamide [PMID 17434952]; 4-hydroxy-TEMPO [PMID 20153346, 20371263]; 4-hydroxynon-2-enal [PMID 11488593, 12419474, 16322078, 16337876, 17263905, 17872449 and 6 more]; 4-hydroxyphenyl retinamide [PMID 16124896, 16407847, 16675469, 16972258, 17273769, 20022965]; 4-nitro-m-cresol [PMID 22467373, 29307546]; 4-phenylbutyric acid [PMID 24865413, 25870318, 31364909]; 4-tert-octylphenol [PMID 32466334]; 5-aminolevulinic acid [PMID 11281435, 17245620, 20426806, 21138480]; 5-aza-2'-deoxycytidine [PMID 17019711, 18636160, 19732952, 21771726]; 5-fluorouracil [PMID 10568827, 10779637, 10891390, 12414664, 12934351, 12941601 and 18 more]; 5-formyltetrahydrofolic acid [PMID 12934351, 25841994]; 6-chloro-2,3,4,9-tetrahydro-1H-carbazole-1-carboxamide [PMID 24726431]; 6-formylpterin [PMID 16019850]; 7,8-diacetoxy-4-methylcoumarin [PMID 19061872]; 7-ketocholesterol [PMID 12450566, 16934673, 24650663, 25845326]; 7alpha-hydroxycholesterol [PMID 12450566, 16934673]; 9,10-anthraquinone [PMID 26915975]; 9,10-phenanthroquinone [PMID 25289770, 29108775]; 9,9-bis(4-hydroxyphenyl)fluorene [PMID 28248286]; 9-Methoxycamptothecin [PMID 23369935]; ABT-737 [PMID 20038611, 20104024, 30461186].
PTK2 is affected by AM-251 [PMID 31461164]; ARV-825 [PMID 26051217]; ATP [PMID 19130485, 23430110, 24732427, 25448682, 37001609]; Ac-Tyr-Val-Ala-Asp-chloromethylketone [PMID 33132241, 33271325, 34935985]; Aloe emodin [PMID 19928967, 22210228]; Anetholtrithion [PMID 11213483]; Aroclor 1254 [PMID 19022367, 24216299, 30578594]; Arsenic [PMID 16420308, 18215454]; Arsenic Trioxide [PMID 9734658, 9801394, 10428472, 10673743, 10721769, 11027660 and 98 more]; Asimicin [PMID 29991444]; Aspidin [PMID 23628508]; Atranorin [PMID 22285236, 26969521]; Atropine [PMID 10537051]; BAPTA [PMID 19927300, 28181380]; BAY11-7085 [PMID 25845326]; BKM120 [PMID 30316766]; Berbamine [PMID 17531122]; Beta-Solamarine [PMID 17619073]; Bisphenol A diglycidyl ether [PMID 12927354, 21769449]; Bisphenol B [PMID 30582956, 30951782]; Bromophos-ethyl [PMID 15064155]; Butylbenzyl phthalate [PMID 11403899, 28571686]; C60 fullerene [PMID 22108244]; CD437 [PMID 10374879, 10766194, 11423908, 16024638]; CGP 52608 [PMID 28238834].
PTK2 is affected by Ca ++ [PMID 10583594, 10640419, 11054866, 29803841]; Cacalol [PMID 20665104]; Calcimycin [PMID 19837105, 20020783, 21515303, 23535185, 25410152]; Carnitine [PMID 32478940]; Chitosamine [PMID 22020377]; Clonidine [PMID 28115640]; Copper [PMID 16672322, 18671963, 20931265, 20971185, 24690739, 25542178 and 2 more]; Cryptotanshinone [PMID 26564229]; D-mannitol [PMID 10567913, 12011046, 29803612]; D-penicillamine [PMID 12963085]; DDD [PMID 15064155]; DDE [PMID 15064155, 19545618, 24576310, 26563996, 27589886, 32721735]; DDT [PMID 9860891, 15064155, 15603917, 26139245, 26812056]; Dasatinib [PMID 16740687, 19100678, 19398150, 20570632, 20682659, 29803841]; Dehydroascorbate [PMID 16951922]; Dehydroascorbic Acid [PMID 16951922]; Delta(9)-tetrahydrocannabinol [PMID 16616335, 16818634, 16818650, 31383729, 31461164, 31730886]; Di-n-hexyl phthalate [PMID 28571686]; Di-n-octyl phthalate [PMID 28571686]; Diallyl sulfide [PMID 17647244, 29694836]; Dichlofenthion [PMID 15064155]; Dictamnine [PMID 34861243]; Dicyclohexyl phthalate [PMID 28571686, 28717100]; Didymin [PMID 27899290]; Dithiothreitol [PMID 9388267, 9706149, 9755104, 10673743, 31873818].
PTK2 is affected by Docetaxel [PMID 15331178, 15688368, 16361572, 19715609, 25634538, 27334972 and 1 more]; EC 3.4.21.4 (trypsin) inhibitor [PMID 19481592]; EPN [PMID 15064155]; Echimidine [PMID 29458164]; Echinocystic acid [PMID 15863893]; Eicosapentaenoic Acid [PMID 19116882, 28920465, 35395232]; Erionite [PMID 23937860]; Evodiamine [PMID 20005289]; Flavonoids analog [PMID 23063593, 24036141]; Fraxinellone [PMID 25448682]; Fusaric acid [PMID 30582969]; GW 9662 [PMID 12927354, 20632440, 25448808, 34269108]; Galiellalactone [PMID 24631022, 30254184]; Ganoderic acid [PMID 26282491]; Ganoderic acid T [PMID 26282491]; Genipin [PMID 22245672]; Geniposide [PMID 22245672]; Geraniin [PMID 31184425]; Glucosamine [PMID 22020377]; Glucose [PMID 17065336, 17309078, 18973755, 19767878, 19892008, 20224876 and 9 more]; Glyphosate [PMID 19105591, 19539684, 22546541, 22634143]; Gold [PMID 19760634, 25846798]; Grifolin [PMID 15949805]; Gyrophoric acid [PMID 22285236]; HT-2 toxin [PMID 19428930].
PTK2 is affected by Heliotrine [PMID 29458164]; Heptachlor epoxide [PMID 15064155]; Honokiol [PMID 15802533, 25106108]; Icaritin [PMID 22613215]; Inositol [PMID 37863467]; Isoliensinine [PMID 26389520]; KN-93 [PMID 28025122]; KT 5720 [PMID 20131233]; L-BMAA [PMID 28634653]; L-ascorbic acid [PMID 12750841, 16124896, 16407847, 17618090, 17879260, 22245848 and 5 more]; L-cystathionine [PMID 31885769]; L-dopa [PMID 18387727, 20670675, 21815648]; L-glutamic acid [PMID 24732427, 27654887, 33617922]; L-homocysteine thiolactone [PMID 16715183]; LY294002 [PMID 12438947, 15942663, 16018989, 16168102, 16487511, 17341418 and 7 more]; Licochalcone B [PMID 24384411]; Lithium [PMID 17849503, 20799912, 26074776]; MC1568 [PMID 25068794]; MK 571 [PMID 33880814]; ML-7 [PMID 9572834, 10198341, 10733514, 11054866, 12534346, 17509155 and 3 more]; Magnolol [PMID 31714653]; Manganese [PMID 11933051, 21985864, 22427945, 22841634, 25027559, 25416158 and 1 more]; MeIQx [PMID 20307560]; Melarsoprol [PMID 15314284]; Mercury [PMID 16823075].
PTK2 is affected by Miltirone [PMID 35810264]; Mitotane [PMID 23254310, 26139245]; N,N,N',N'-tetrakis(2-pyridylmethyl)ethylenediamine [PMID 15966574, 16844947, 17169355, 17979179, 21239534]; N-(1,3-benzodioxol-5-ylmethyl)-2,6-dichlorobenzamide [PMID 25263579]; N-(p-amylcinnamoyl)anthranilic acid [PMID 35395232]; N-acetyl-L-cysteine [PMID 12168106, 12750841, 12754411, 14660655, 15816534, 16169029 and 57 more]; N-acetylsphingosine [PMID 10919278, 21259059, 28052715]; N-benzyloxycarbonyl-L-leucyl-L-leucyl-L-leucinal [PMID 20005289]; N-formyl-L-methionyl-L-leucyl-L-phenylalanine [PMID 20130848]; N-methyl-4-phenylpyridinium [PMID 11181820, 12111836, 12523938, 15033169, 15948157, 16310184 and 33 more]; N-methyl-N'-nitro-N-nitrosoguanidine [PMID 15589979, 16019050, 17428624]; N-tosyl-L-phenylalanyl chloromethyl ketone [PMID 19679660]; NORCANTHARIDIN [PMID 20040369, 21266192]; NS-398 [PMID 12414664]; Neosolaniol [PMID 19428930]; Nicotine [PMID 11701223, 12115584, 15831280, 16927020, 18203686, 18448488 and 3 more]; Nonylphenol [PMID 14754635, 16756374]; Nutlin-3 [PMID 20850924, 22260869]; O-Desmethylangolensin; O-methyleugenol [PMID 28818686]; Obacunone [PMID 21333732]; Octachlorostyrene [PMID 18036774]; Octicizer [PMID 37027338]; Omeprazole [PMID 18336733]; Ophiopogonin D [PMID 32818624].
PTK2 is affected by PP2 [PMID 15124906, 31873818]; Pachymic acid [PMID 35524978]; Pancratistatin [PMID 15726366]; Parthenin [PMID 25196075]; Pendulone [PMID 35288263]; Pentoxifylline [PMID 18851957, 20804743]; PhIP [PMID 20307560]; Platinum [PMID 25846798]; Polygodial [PMID 30935903]; Pramanicin [PMID 23441183]; Protolichesterinic acid [PMID 22063921]; Resveratrol [PMID 11406544, 11481417, 11577002, 11681415, 12421874, 12689943 and 81 more]; Rhapontigenin [PMID 17692514, 17935960]; Riluzole [PMID 19528481, 22700542]; Ro 31-8220 [PMID 18054255]; Rosiglitazone [PMID 11218074, 12927354, 16775433, 17255338, 17506947, 19467017 and 3 more]; Rutecarpine [PMID 28025122, 36928891]; S-(1,2-dichlorovinyl)-L-cysteine [PMID 29129777]; S-Adenosyl-L-methionine [PMID 17869084]; S-butyl-DL-homocysteine (S,R)-sulfoximine [PMID 10673743, 25003661, 25341683]; S-nitrosoglutathione [PMID 10205001, 20153346]; S3I-201 [PMID 24090995]; SB 203580 [PMID 14722101, 15603917, 15964118, 17237268, 17341418, 17698513 and 7 more]; SB-202190 [PMID 20708607]; SC560 [PMID 16391822].
PTK2 is affected by SKF 38393 [PMID 17136323]; SP2509 [PMID 29581250]; SR 144528 [PMID 16818634, 16818650]; Salinomycin [PMID 28395993]; Salmeterol xinafoate [PMID 15536434]; Salvianolic acid A [PMID 29385302]; Sanggenon C [PMID 28951363]; Senkirkine [PMID 29458164]; Sesamol [PMID 27270451]; Silver [PMID 19760634, 23804405]; Sodium salicylate [PMID 10090950, 17561093]; Spiruchostatin A [PMID 25078973]; T-2 toxin [PMID 19428930, 19524637, 19541794, 21295106, 29432840, 33508416 and 1 more]; Talc [PMID 22331707]; Tanshinone I [PMID 21699893]; Terfenadine [PMID 15288570, 16569656, 19289568, 20570632]; Tetrachlorobisphenol A [PMID 21561829]; Thiocarbamates [PMID 20209498]; Thioctic Acid [PMID 16990509, 27544635]; Thiotepa [PMID 10822281, 22164206]; Thymol [PMID 21640085]; Tomentosin [PMID 17919456, 27922187]; Tramadol [PMID 27317026]; Triptolide [PMID 15972136, 19233258, 21640813, 23639586, 26277538]; Trolox [PMID 17341418, 23711929, 25845326, 28993239].
PTK2 is affected by Tryptanthrine [PMID 26341616]; U-73122 [PMID 19927300]; U0126 [PMID 14722101, 17341418, 18448488, 24824807, 25002221, 25748550 and 3 more]; Urolithin A [PMID 23811531]; Verapamil [PMID 18358092, 19927300]; Vicanicin [PMID 22063921]; Vitamin E [PMID 15566391, 16054126]; Xanthine [PMID 19135123, 19268487]; Xanthorrhizol [PMID 34664399]; Zinc deficiency [PMID 12107073, 15966574, 22523284, 23377617, 27488460, 28086195]; abamectin [PMID 30958899]; acetaldehyde [PMID 14722101, 16814256]; acetazolamide [PMID 21040473]; acetylsalicylic acid [PMID 11034327, 14753751, 16880202, 17644113, 19706045, 21617849]; aclacinomycin A [PMID 16215684, 20399885]; acridines [PMID 15603970]; acrolein [PMID 11504702, 11803030, 15843039, 16267686, 16337876, 17196791 and 4 more]; acrylamide [PMID 11478917, 16876394, 18215454, 19475399, 21777647, 27920337 and 1 more]; acrylonitrile [PMID 20981856]; actinomycin D [PMID 10663630, 16492401, 17707539, 21496118]; adenosine [PMID 11570579, 16469385, 17303086, 20063052]; afimoxifene [PMID 15103026, 28248286, 28704378]; aflatoxin B1 [PMID 27153756, 28943387]; alantolactone [PMID 24252419]; alborixin [PMID 27378626].
PTK2 is affected by all-trans-acitretin [PMID 16196285, 18624760]; all-trans-phytoene [PMID 17051425]; all-trans-phytofluene [PMID 17051425]; all-trans-retinal [PMID 25331497]; all-trans-retinoic acid [PMID 11369141, 12431242, 14519626, 15688020, 16168621, 16196285 and 20 more]; all-trans-retinol [PMID 16531423, 17618090, 17942326]; aloxistatin [PMID 26853465]; alpha-Artemisic acid [PMID 15574791]; alpha-ergocryptine [PMID 21295106]; alpha-hexachlorocyclohexane [PMID 15064155]; alpha-mangostin [PMID 23954321, 24480042, 26357513]; alpha-naphthoflavone [PMID 16359657]; alpidem [PMID 22700542]; alternariol [PMID 22542754]; aluminium hydroxide [PMID 22075093]; aluminium oxide [PMID 12209937]; alvespimycin [PMID 17085670]; alvocidib [PMID 10430095, 11482875, 11751522, 12170773, 12231544, 12688354 and 2 more]; amidotrizoic acid [PMID 17173243]; amifostine [PMID 15985719, 18438337]; amiloride [PMID 15607733]; aminoguanidine [PMID 19556603]; amiodarone [PMID 12747577, 23042730, 23135547, 32651653]; amitrole [PMID 20417273]; amlodipine [PMID 16516327].
PTK2 is affected by amosite asbestos [PMID 11329530, 12540492, 14766669, 16357363]; andrographolide [PMID 19097688, 23845849]; anthra[1,9-cd]pyrazol-6(2H)-one [PMID 15034932, 15095415, 16357177, 16843435, 17341418, 18281123 and 9 more]; antimycin A [PMID 11078377, 24732427, 30582969]; apigenin [PMID 16118406, 16860978, 17132221, 19647729, 19885610, 24144774 and 2 more]; apocynin [PMID 20153346]; aprepitant [PMID 30145367]; arachidonic acid [PMID 16704987, 19540902, 19720122, 23266427]; arecoline [PMID 22108589]; aristolochic acid A [PMID 21300145, 33212167]; aristolochic acids [PMID 20696222]; arsenite(3-) [PMID 9766529, 17520061, 18226606, 18316066, 22260869, 32406909 and 2 more]; artesunate [PMID 19513562, 24704559]; asiatic acid [PMID 30802477]; atenolol [PMID 10728402]; atorvastatin [PMID 15705602, 16470222, 18339080, 29630879]; atrazine [PMID 24211529]; auranofin [PMID 15159275, 15191400, 18789312, 21699084]; azadiradione [PMID 21381696]; bafilomycin A1 [PMID 23380477, 25981168, 28063998]; baicalin [PMID 36446982]; barium(0) [PMID 23804419]; beclomethasone [PMID 11734450]; bendamustine [PMID 12948851]; benzamide [PMID 15450410, 18695944].